Organism: Arabidopsis thaliana
Source: PlantGSEA

Genes (11):
AT5G08350, AT2G46140, RGS1, DI21, MEE11, HVA22C, PIP2;5, PIP2;8, DELTA-TIP, NIP1;2, AT5G23350

Gene list: EFETOVA_ABA_DROUGHT_UP
Up-regulated-ABA- and drought responsive genes (Table S1 PubmedID:17827272)
Collection: Literature
